Leukotriene C4 Synthesis Deficiency
Source: PathBank, through Pathway Commons. Organism: Homo sapiens.
Genes (29): AKR1C3, ALOX12, ALOX12B, ALOX15, ALOX15B, ALOX5, CBR1, CYP2B6, CYP2C8, CYP2E1, CYP2J2, CYP2U1, CYP4A11, CYP4F2, CYP4F3, CYP4F8, EPHX2, GGT1, GPX1, LTA4H, LTC4S, PLA2G4B, PRXL2B, PTGDS, PTGES, PTGIS, PTGS1, PTGS2, TBXAS1
Small molecules (65): (5Z,11Z,14Z)-8,9-dihydroxyicosatrienoic acid; (5Z,8Z,11Z)-14,15-dihydroxyicosatrienoic acid; (5Z,8Z,14Z)-11,12-dihydroxyicosatrienoic acid; 1-myristoyl-sn-glycero-3-phosphocholine; 11,12,15-THETA; 11,12-EET; 11,14,15-trihydroxy-(5Z,8Z,12E)-icosatrienoic acid; 11-dehydro-thromboxane B2; 11-epi-prostaglandin F2alpha; 11H-14,15-EETA; 12(R)-HETE; 12(R)-HPETE; 12(S)-HETE; 12(S)-HPETE; 12-dehydro-leukotriene B4; 12-oxo-ETE; 13,14-dihydro-Delta(12)-prostaglandin J2; 14,15-EET; 15(S)-HETE; 15(S)-HPETE; 15-deoxy-Delta(12,14)-prostaglandin J2; 15H-11,12-EETA; 16(R)-HETE; 19(S)-HETE; 2,3-dinor-8-epi-prostaglandin F1alpha; 2,3-dinor-8-epi-prostaglandin F2alpha; 20-HETE; 20-hydroxy-20-oxoleukotriene B4; 20-hydroxy-leukotriene B4; 5(S)-HETE; 5,6-DHET; 5,6-EET; 5,6-Ep-15S-HETE; 5-HPETE; 5-oxo-ETE; 6-oxoprostaglandin E1; 6-oxoprostaglandin F1alpha; 8(S)-HETE; 8(S)-HPETE; 8,9-EET; 8beta-prostane; L-glutamic acid; Lecithin; PC(14:0/20:4(5Z,8Z,11Z,14Z)); arachidonic acid; dioxygen; glutathione; glutathione disulfide; leukotriene A4; leukotriene B4; leukotriene C4; leukotriene D4; prostaglandin A2; prostaglandin B2; prostaglandin C2; prostaglandin D2; prostaglandin E2; prostaglandin F2alpha; prostaglandin G2; prostaglandin H2; prostaglandin I2; prostaglandin J2; thromboxane A2; thromboxane B2; water
The pairs below are inferred automatically from reactions and complexes. Any citations are for those, not for the pair itself.

Network:
- ALOX15 catalyses a step that precedes the step catalysed by GPX1 [PMID 1662607, 2217179, 2318885, 2377602, 2501828, 6816802 and 6 more].
- ALOX5 catalyses a step that precedes the step catalysed by GPX1 [PMID 3006030, 3118366, 3164719, 6816802, 8428933, 10549853 and 3 more]; LTA4H [PMID 1897988, 2995393, 3006030, 3118366, 3164719, 6322165 and 13 more].
- PLA2G4B catalyses a step that precedes the step catalysed by ALOX12, ALOX15, ALOX15B, ALOX5.
- PTGDS catalyses a step that precedes the step catalysed by AKR1C3 [PMID 8093029].
- PTGS1 catalyses a step that precedes the step catalysed by PTGES [PMID 1907252, 10922363, 11847219, 14511332]; PTGIS [PMID 1380156, 1907252, 2120373, 2491846, 4514999, 7947975 and 4 more]; PTGS2 [PMID 1380156, 4514999, 4521806, 4776443, 7947975, 9139685 and 9 more]; TBXAS1 [PMID 945611, 1380156, 1907252, 4514999, 7925341, 7947975 and 4 more].
- PTGS2 catalyses a step that precedes the step catalysed by PTGES [PMID 1907252, 10922363, 11847219, 14511332, 16373578]; PTGIS [PMID 1380156, 1907252, 2120373, 2491846, 4514999, 7947975 and 5 more]; PTGS1 [PMID 1380156, 4514999, 4521806, 4776443, 7947975, 9139685]; TBXAS1 [PMID 945611, 1380156, 4514999, 7925341, 7947975, 9139685 and 4 more].
- 5-HPETE is consumed under control of ALOX5, GPX1.
- Each of Lecithin, PC(14:0/20:4(5Z,8Z,11Z,14Z)), 1-myristoyl-sn-glycero-3-phosphocholine is consumed under control of PLA2G4B.
- 11,12-EET is consumed under control of EPHX2.
- dioxygen is consumed under control of CYP2U1, CYP4A11, CYP4F8.
- prostaglandin E2 is consumed under control of CBR1 [PMID 7005231, 18493841].
- prostaglandin H2 is consumed under control of PRXL2B [PMID 18006499, 20950588]; PTGDS [PMID 20667974]; PTGES [PMID 10922363, 12835322, 18682561]; PTGIS [PMID 15115769, 17641676]; TBXAS1 [PMID 7925341, 11297515, 11465543, 18264100].
- prostaglandin D2 is consumed under control of AKR1C3 [PMID 3862115, 15047184, 19010312, 19997560, 20036328].
- 15(S)-HPETE is consumed under control of CYP2C8; GPX1 [PMID 2501828].
- leukotriene B4 is consumed under control of CYP4F2 [PMID 9539102, 9799565].
- leukotriene A4 is consumed under control of LTA4H [PMID 2995393, 6490615]; LTC4S [PMID 7937884, 8052639].
- arachidonic acid is consumed under control of ALOX12B [PMID 30258081]; ALOX12 [PMID 17027136]; ALOX15B, CYP2E1, CYP2J2, CYP2U1, CYP4F8, PLA2G4B; ALOX15 [PMID 8305483, 23872364]; ALOX5 [PMID 18295198, 18951527, 30258081]; CYP2B6, CYP2C8 [PMID 12675279]; CYP4A11, CYP4F3 [PMID 30259074]; PTGS1 [PMID 9266823, 10718109, 12538810, 12545150, 16141368, 20933508]; PTGS2 [PMID 8621535, 9266823, 10718109, 12538810, 18297109, 21857970 and 1 more].
- glutathione is consumed under control of GPX1 [PMID 10833429, 10919671, 12398934, 12829378, 23152058, 25047527]; LTC4S.
- leukotriene C4 is consumed under control of GGT1 [PMID 6122208, 21447318].
- prostaglandin G2 is consumed under control of PTGS1, PTGS2 [PMID 1380156, 4514999, 7947975, 9139685].
- Each of 11H-14,15-EETA, 15H-11,12-EETA is consumed under control of CYP2C8.
- Each of 14,15-EET, 5,6-EET, 8,9-EET is consumed under control of EPHX2 [PMID 12468260, 15096040].
- 5-HPETE is used to produce 5(S)-HETE, glutathione disulfide, leukotriene A4.
- Each of Lecithin, PC(14:0/20:4(5Z,8Z,11Z,14Z)) is used to produce 1-myristoyl-sn-glycero-3-phosphocholine, arachidonic acid.
- 11,12-EET is used to produce (5Z,8Z,14Z)-11,12-dihydroxyicosatrienoic acid.
- dioxygen is used to produce 20-HETE, water.
- prostaglandin E2 is used to produce prostaglandin F2alpha [PMID 7005231, 18493841]; prostaglandin A2 [PMID 2717650, 5903721].
- prostaglandin I2 is used to produce 6-oxoprostaglandin F1alpha [PMID 15115769].
- prostaglandin H2 is used to produce prostaglandin E2 [PMID 10922363, 12835322, 18682561]; prostaglandin I2 [PMID 15115769, 17641676]; prostaglandin F2alpha [PMID 10622721, 14979715, 16475787, 18006499, 20950588]; prostaglandin D2 [PMID 11672424, 12627223, 20667974]; thromboxane A2 [PMID 7925341, 11465543].
- prostaglandin D2 is used to produce prostaglandin J2 [PMID 11907120]; 11-epi-prostaglandin F2alpha [PMID 3862115, 15047184].
- 12(S)-HPETE is used to produce 12(S)-HETE [PMID 6816802, 8428933, 11115402]; 12-oxo-ETE.
- thromboxane A2 is used to produce thromboxane B2 [PMID 1059088, 11297515].
- 15(S)-HPETE is used to produce 15(S)-HETE [PMID 2501828]; 11H-14,15-EETA, 15H-11,12-EETA, 5,6-Ep-15S-HETE, glutathione disulfide.
- 20-hydroxy-leukotriene B4 is used to produce 20-hydroxy-20-oxoleukotriene B4.
- leukotriene B4 is used to produce 20-hydroxy-leukotriene B4 [PMID 9539102, 9799565]; 12-dehydro-leukotriene B4 [PMID 8394361, 8576264, 9461497].
- leukotriene A4 is used to produce leukotriene B4 [PMID 2995393, 6490615]; leukotriene C4 [PMID 7937884, 8052639].
- arachidonic acid is used to produce 11,12-EET, 12(R)-HPETE, 12(S)-HPETE, 14,15-EET, 15(S)-HPETE, 16(R)-HETE, 19(S)-HETE, 20-HETE, 5,6-EET, 5-HPETE, 8(S)-HPETE, 8,9-EET, 8beta-prostane, Lecithin, PC(14:0/20:4(5Z,8Z,11Z,14Z)), prostaglandin G2, water.
- glutathione is used to produce 15(S)-HETE, 5(S)-HETE, glutathione disulfide, leukotriene C4.
- leukotriene C4 is used to produce L-glutamic acid; leukotriene D4 [PMID 6122208, 21447318].
- prostaglandin J2 is used to produce 13,14-dihydro-Delta(12)-prostaglandin J2 [PMID 11907120].
- prostaglandin C2 is used to produce prostaglandin B2 [PMID 234423, 11301410].
- prostaglandin G2 is used to produce prostaglandin H2 [PMID 1380156, 4514999, 7947975, 9139685].
- prostaglandin A2 is used to produce prostaglandin C2 [PMID 234423, 11301410].
- 13,14-dihydro-Delta(12)-prostaglandin J2 is used to produce 15-deoxy-Delta(12,14)-prostaglandin J2 [PMID 11907120].
- 6-oxoprostaglandin F1alpha is used to produce 6-oxoprostaglandin E1.
- 5(S)-HETE is used to produce 5-oxo-ETE [PMID 1326548].
- thromboxane B2 is used to produce 11-dehydro-thromboxane B2 [PMID 3461463, 3823488, 8200461].
- 8beta-prostane is used to produce 2,3-dinor-8-epi-prostaglandin F1alpha, 2,3-dinor-8-epi-prostaglandin F2alpha.
- 11H-14,15-EETA is used to produce 11,14,15-trihydroxy-(5Z,8Z,12E)-icosatrienoic acid.
- 12(R)-HPETE is used to produce 12(R)-HETE [PMID 6816802, 8428933, 11115402].
- 14,15-EET is used to produce (5Z,8Z,11Z)-14,15-dihydroxyicosatrienoic acid [PMID 12468260, 15096040].
- 15H-11,12-EETA is used to produce 11,12,15-THETA.
- 5,6-EET is used to produce 5,6-DHET [PMID 12468260, 15096040].
- 8(S)-HPETE is used to produce 8(S)-HETE.
- 8,9-EET is used to produce (5Z,11Z,14Z)-8,9-dihydroxyicosatrienoic acid [PMID 12468260, 15096040].
- 5,6-Ep-15S-HETE is used to produce leukotriene A4.
- 1-myristoyl-sn-glycero-3-phosphocholine is used to produce Lecithin, PC(14:0/20:4(5Z,8Z,11Z,14Z)).
- AKR1C3 controls production of 11-epi-prostaglandin F2alpha [PMID 3862115, 15047184].
- ALOX12 controls production of 12(S)-HPETE [PMID 2217179, 2318885, 2377602, 8334154].
- ALOX12B controls production of 12(R)-HPETE [PMID 9618483].
- ALOX15 controls production of 15(S)-HPETE [PMID 1662607, 8334154, 11839751, 17662651, 18570379].
- ALOX15B controls production of 8(S)-HPETE.
- ALOX5 controls production of 5-HPETE; leukotriene A4 [PMID 3006030, 3118366, 3164719].
- CBR1 controls production of prostaglandin F2alpha [PMID 7005231, 18493841].
- CYP2B6 controls production of 11,12-EET [PMID 8651708]; 14,15-EET, 5,6-EET, 8,9-EET [PMID 8631948, 8651708, 8913342, 11451964].
- CYP2C8 controls production of 11,12,15-THETA, 11,14,15-trihydroxy-(5Z,8Z,12E)-icosatrienoic acid, 11H-14,15-EETA, 15H-11,12-EETA, 16(R)-HETE.
- Each of CYP2E1, CYP2J2 controls production of 19(S)-HETE.
- CYP2U1 controls production of 19(S)-HETE, water; 20-HETE [PMID 9618440, 12432928, 14660610, 15258110, 15611369].
- CYP4A11 controls production of water; 20-HETE [PMID 9618440, 12432928, 14660610, 15258110, 15611369, 30259074].
- CYP4F2 controls production of 20-hydroxy-leukotriene B4 [PMID 9539102, 9799565].
- CYP4F3 controls production of 20-HETE [PMID 30259074].
- CYP4F8 controls production of 20-HETE, water.
- EPHX2 controls production of (5Z,11Z,14Z)-8,9-dihydroxyicosatrienoic acid, (5Z,8Z,11Z)-14,15-dihydroxyicosatrienoic acid, (5Z,8Z,14Z)-11,12-dihydroxyicosatrienoic acid, 5,6-DHET [PMID 12468260, 15096040].
- GGT1 controls production of L-glutamic acid; leukotriene D4 [PMID 6122208, 21447318].
- GPX1 controls production of 15(S)-HETE [PMID 2501828]; glutathione disulfide; 5(S)-HETE [PMID 6816802, 8428933, 10549853, 11115402].
- LTA4H controls production of leukotriene B4 [PMID 2827578, 2995393, 6490615, 17371808, 20840853].
- LTC4S controls production of leukotriene C4 [PMID 7937884, 8052639, 10666225].
- PLA2G4B controls production of 1-myristoyl-sn-glycero-3-phosphocholine, Lecithin, PC(14:0/20:4(5Z,8Z,11Z,14Z)), arachidonic acid.
- PRXL2B controls production of prostaglandin F2alpha [PMID 18006499, 20950588].
- PTGDS controls production of prostaglandin D2 [PMID 20667974].
- PTGES controls production of prostaglandin E2 [PMID 10922363, 12835322, 17369862, 18682561, 19428335, 20042640].
- PTGIS controls production of prostaglandin I2 [PMID 15115769, 17641676].
- Each of PTGS1, PTGS2 controls production of prostaglandin H2 [PMID 1380156, 4514999, 7947975, 9139685]; prostaglandin G2 [PMID 4521806, 4776443].
- TBXAS1 controls production of thromboxane A2 [PMID 7925341, 11465543].
- Each of 5-HPETE, 15(S)-HPETE, leukotriene A4 reacts with glutathione.
- dioxygen reacts with arachidonic acid.
- arachidonic acid reacts with 1-myristoyl-sn-glycero-3-phosphocholine.